multifunctional cyclase / dehydratase / O-methyltransferase
KEGG ortholog K15886
Symbol: tcmN
EC: 2.3.1.235

## Reactions catalysed
Tetracenomycin D3 <=> Tetracenomycin B3 (R06701)
3,5,7,9,11,13,15,17,19-Nonaoxo-eicosanoyl-[acp] <=> 9,14-Decaketide intermediate 1 + 2 H2O (R09269)
10 Malonyl-CoA <=> Tetracenomycin F2 + 10 CoA + 10 CO2 + 2 H2O (R10960)

## Pathways
Biosynthesis of type II polyketide backbone (map01056)
Biosynthesis of type II polyketide products (map01057)
Metabolic pathways (map01100)
Biosynthesis of secondary metabolites (map01110)

## Modules
Type II polyketide backbone biosynthesis, acyl-CoA + malonyl-CoA => polyketide (M00778)
Tetracenomycin C/8-demethyltetracenomycin C biosynthesis, tetracenomycin F2 => tetracenomycin C/8-demethyltetracenomycin C (M00783)

## Functional classification
KEGG Orthology (KO) > Brite Hierarchies > Protein families: metabolism > Polyketide biosynthesis proteins
Enzymes > 2. Transferases > 2.3  Acyltransferases > 2.3.1  Transferring groups other than aminoacyl groups > 2.3.1.235  tetracenomycin F2 synthase
Polyketide biosynthesis proteins > Polyketide synthase (PKS) > Type II PKS > C7-C14 cyclized polyketide type > Decaketide PKS
Polyketide biosynthesis proteins > Polyketide tailoring proteins > Methylase

## Cross-references
RN: R06701 R09269 R10960

## References
Summers RG et al. Nucleotide sequence of the tcmII-tcmIV region of the tetracenomycin C biosynthetic gene cluster of Streptomyces glaucescens and evidence that the tcmN gene encodes a multifunctional cyclase-dehydratase-O-methyl transferase. J Bacteriol 174:1810-20 (1992) PMID:1548230
Ames BD et al. Crystal structure and functional analysis of tetracenomycin ARO/CYC: implications for cyclization specificity of aromatic polyketides. Proc Natl Acad Sci U S A 105:5349-54 (2008) doi:10.1073/pnas.0709223105
